KRAS‐dependent genetic network analysis
Enhanced dependency of KRAS‐mutant colorectal cancer cells on RAD51‐dependent homologous recombination repair identified from genetic interactions in Saccharomyces cerevisiae . Murugan Kalimutho, et al. Mol Oncol. 2017 May;11(5):470-490. PMC5527460, Figure 1

KRAS‐dependent genetic network analysis. (A) Correlation‐based network with P‐value connecting possible Ras‐interacting genes with similar genetic interaction clusters showing pathway enrichment in DNA damage response signaling. (B) Using KRAS as a ‘query gene’, the 39 genes were included to the ingenuity pathway analysis (IPA) to determine possible KRAS‐mediated network. Seventeen of 39 genes were clustered by KRAS gene in the network. The pathway analysis revealed central nodes of AKT or NFκB in regulating HRR genes.

Possible Homo sapiens genes, matched automatically to the figure's text: BRCA1, ELF4, ATM, DENR, MMD, VMP1, DHPS, TPI1, KRAS, DAD1, PHB2, TPM3, BASP1, UBC, VPS28, ELP2, RPS16, BNC1, MPHOSPH10, UBXN7, RAD18, RAD51, NAB1, ORC2, FEN1, NKD1
